Caption: As shown in the top panel, under unstressed conditions the major synaptic pathways to cardiac vagal neurons include an excitatory (denoted as +) glutamatergic pathway from the Nucleus Tractus Solitarius (NTS), likely essential for the baroreceptor reflex, and inspiratory-evoked inhibitory GABAergic and glycinergic neurotransmission that likely mediates respiratory sinus arrhythmia. The increase in GABAergic, but not glycinergic activity during inspiratory activity is mediated by presynaptic β2 containing nicotinic receptors (nAChR). In response to hypoxia there is a biphasic change in GABAergic and glycinergic neurotransmission to cardiac vagal neurons with an initial increase, (illustrated by bolder lines) followed by a depression (illustrated by dashed lines) of inhibitory input. Hypoxia also recruits a serotonergic pathway that activates postsynaptic 5-HT3 receptors in cardiac vagal neurons, this serotonergic pathway is spontaneously active but not inspiratory related. In the recovery from hypoxia the depression (dashed lines) of inhibitory GABAergic and glycinergic inputs persist. In addition, inspiratory-evoked excitatory pathways are recruited that are both glutamatergic and purinergic.After exposure to prenatal nicotine many of the activated receptors and synaptic pathways to cardiac vagal neurons are altered, as shown in the bottom panel. Prenatal nicotine exposure potentiates the GABAergic, but not glycinergic neurotransmission to cardiac vagal neurons (as illustrated by bolder lines). In contrast to unexposed animals in which hypoxia evokes a biphasic change in the frequency of inhibitory neurotransmission, prenatal nicotine exposure transforms this response to hypoxia from biphasic to a precipitous decrease in spontaneous GABAergic activity (dashed lines). An inspiratory related glutamatergic excitation is recruited during hypoxia and hypoxia/hypercapnia in prenatal nicotine exposed animals which is dependent upon activation of presynaptic α3β4 nicotinic receptors (bold lines), that is not present in unexposed animals. This long lasting inspiratory related excitation persists throughout recovery from hypoxia/hypercapnia in prenatal nicotine exposed animals and it is dependent upon activation of both glutamatergic and purinergic receptors. Thus, following hypoxia, prenatal nicotine exposure exaggerates the activity in cardiac vagal neurons as excitatory glutamatergic and purinergic pathways are facilitated while inhibitory GABAergic and glycinergic neurotransmission is diminished.
Paper: Respiratory Modulation Of Premotor Cardiac Vagal Neurons In The Brainstem. Olga Dergacheva, et al. Respir Physiol Neurobiol. ;174(1-2):102-110. PMC2932818, F2
Pathway figure: Respiratory Modulation Of Premotor Cardiac Vagal Neurons In The Brainstem
